ATP-dependent RNA helicase DHX30
KEGG ortholog K13185
Symbol: DHX30
EC: 5.6.2.6

[Diseases]
Syndromic neurodevelopmental disorder (H02459)

[Functional classification]
KEGG Orthology (KO) > Brite Hierarchies > Protein families: genetic information processing > Spliceosome
KEGG Orthology (KO) > Brite Hierarchies > Protein families: genetic information processing > Mitochondrial biogenesis
Enzymes > 5. Isomerases > 5.6  Isomerases altering macromolecular conformation > 5.6.2  Enzymes altering nucleic acid conformation > 5.6.2.6  RNA 3'-5' helicase
Spliceosome > Other splicing related proteins > Spliceosome associated proteins (SAPs) > RNA helicase-like proteins
Mitochondrial biogenesis > Mitochondrial DNA transcription, translation, and replication factors > Mitochondrial transcription and translation factors > Other mitochondrial DNA transcription and translation factors

[Genes in model organisms]
Homo sapiens (human): DHX30
Mus musculus (house mouse): Dhx30
Rattus norvegicus (rat): Dhx30
Danio rerio (zebrafish): dhx30

[Cross-references]
GO: 0034458

[References]
Ye P et al. DEXH-Box protein DHX30 is required for optimal function of the zinc-finger antiviral protein. Protein Cell 1:956-64 (2010) doi:10.1007/s13238-010-0117-8
Wang Y and Bogenhagen DF. Human mitochondrial DNA nucleoids are linked to protein folding machinery and metabolic enzymes at the mitochondrial inner membrane. J Biol Chem 281:25791-802 (2006) doi:10.1074/jbc.M604501200
